References for The acyclic bolaamphiphile (ACBA) Family (TC 1.D.77)
============================================================

Cameron, L.M., T.M. Fyles, and C.W. Hu. (2002). Synthesis and membrane activity of a bis(metacyclophane)bolaamphiphile. J Org Chem 67: 1548-1553.
Eggers, P.K., T.M. Fyles, K.D. Mitchell, and T. Sutherland. (2003). Ion channels from linear and branched bola-amphiphiles. J Org Chem 68: 1050-1058.
Fyles, T.M., Hu Cw, and R. Knoy. (2001). Transmembrane ion conductance by an acyclic bolaamphiphile. Org Lett 3: 1335-1337.